Relations of Homo sapiens CFLAR in PhosphoSitePlus, through Pathway Commons

CFLAR has its phosphorylation controlled by AKT1 [PMID 19339247]; PRKCA [PMID 19343040, 27251275]; PRKCB [PMID 19343040, 27251275].